phosphoglucose isomerase (Glucose-6-phosphate isomerase, GPI, UniProt P06744)

Organism: Homo sapiens
EC: 5.3.1.9
Copies in the complex: 2

Function:
Besides it's role as a glycolytic enzyme, mammalian GPI can function as a tumor-secreted cytokine and an angiogenic factor (AMF) that stimulates endothelial cell motility. GPI is also a neurotrophic factor (Neuroleukin) for spinal and sensory neurons.

Reactions catalysed:
β-D-fructofuranose 6-phosphate => β-D-Glucose 6-phosphate
β-D-Glucose 6-phosphate => β-D-Fructose 6-phosphate